MNXR123490: trehalose-cis-methoxy-mono-mycolate O-mycolyltransferase

Reaction: alpha,alpha-trehalose (MNXM1364185) + formate (MNXM39) = a mycobacterial arabinogalactan (MNXM6334) + trehalose-cis-methoxy-mono-mycolate (MNXM7829)
Not balanced or not checked.
Compounds:
- alpha,alpha-trehalose (MNXM1364185; chebi:16551), C12H22O11, charge 0, SMILES OC[C@H]1O[C@H](O[C@H]2O[C@H](CO)[C@@H](O)[C@H](O)[C@H]2O)[C@H](O)[C@@H](O)[C@@H]1O
- formate (MNXM39; chebi:15740), CHO2, charge -1, SMILES [H]C(=O)[O-]
- a mycobacterial arabinogalactan (MNXM6334; metacycM:Mycobacterial-Arabinogalactans), C5H9O5*, charge 0, SMILES [*]O[C@@H]1O[C@H](CO)[C@@H](O)[C@@H]1O
- trehalose-cis-methoxy-mono-mycolate (MNXM7829; metacycM:CPD1G-1345), C97H188O14, charge 0, SMILES CCCCCCCCCCCCCCCCCCCCCCCCC(C(=O)OC[C@H]1O[C@H](O[C@H]2O[C@H](CO)[C@@H](O)[C@H](O)[C@H]2O)[C@H](O)[C@@H](O)[C@@H]1O)[C@H](O)CCCCCCCCCCCCCCCCCC1CC1CCCCCCCCCCCCCCCCC(OC)C(C)CCCCCCCCCCCCCCCCCC
EC numbers: 2.3.1

The same reaction in each source database:
- MetaCyc RXN1G-1634 (trehalose-cis-methoxy-mono-mycolate O-mycolyltransferase): a mycobacterial arabinogalactan + trehalose-cis-methoxy-mono-mycolate => arabinogalactan-cis-methoxy-mycolate + alpha,alpha-trehalose
